caffeoyl-CoA:quinate O-(3,4-dihydroxycinnamoyl)transferase
KEGG reaction R01945

## Equation
Caffeoyl-CoA + Quinate <=> CoA + Chlorogenate

## Compounds
- CoA (C00010, C21H36N7O16P3S)
- Quinate (C00296, C7H12O6)
- Caffeoyl-CoA (C00323, C30H42N7O19P3S)
- Chlorogenate (C00852, C16H18O9)

## Substrate-product pairs
- CoA / Caffeoyl-CoA (RC00004)
- Quinate / Chlorogenate (RC00055)
- Caffeoyl-CoA / Chlorogenate (RC02864)

## Pathways
- Phenylpropanoid biosynthesis (map00940)
- Flavonoid biosynthesis (map00941)
- Stilbenoid, diarylheptanoid and gingerol biosynthesis (map00945)
- Biosynthesis of secondary metabolites (map01110)

## Enzymes
- shikimate O-hydroxycinnamoyltransferase (EC 2.3.1.133)
- quinate O-hydroxycinnamoyltransferase (EC 2.3.1.99)

## Orthologs
- shikimate O-hydroxycinnamoyltransferase (HCT, K13065): Arabidopsis SHT, HCT, AT5G57840
